Gsg1 (MGI:MGI:1194499)
GO-CAM causal activity model. Organism: Mus musculus.

Annotated activities:
- Gsg1 has RNA polymerase binding; input Papolb [physical interaction: PMID 18325338]
- Gsg1 has no recorded biological process [no data found: GO_REF:0000015]
Other statements:
- Gsg1 (located in endoplasmic reticulum) [direct assay: PMID 18325338]